Cofactor biosynthesis: Biotin biosynthesis in Phaeodactylum tricornutum CCAP 1055/1
Subsystem of iLB1027_lipid, a genome-scale metabolic model of Phaeodactylum tricornutum CCAP 1055/1. It holds 10 reactions and 8 genes.

- 2 FADH2 + Myristoyl-ACP (n-C14:0ACP) + 3 O2 => 2 FAD + 3 H2O + H+ + Heptanal + Pimeloyl-[acyl-carrier protein] in the mitochondria. Pimeloyl-[acyl-carrier protein] synthase, no gene assigned.
- L-Alanine + H+ + Pimeloyl-[acyl-carrier protein] => 8-Amino-7-oxononanoate + Acyl carrier protein + CO2 in the mitochondria. 8-amino-7-oxononanoate synthase, encoded by PHATRDRAFT_36165.
- 8-Amino-7-oxononanoate + S-Adenosyl-L-methionine => S-Adenosyl-4-methylthio-2-oxobutanoate + 7,8-Diaminononanoate in the mitochondria. Adenosylmethionine-8-amino-7-oxononanoate transaminase, encoded by PHATRDRAFT_19762.
- S-Adenosyl-4-methylthio-2-oxobutanoate + NADH => 2-Oxobutanoate + 5-Methylthioadenosine + NAD+ in the mitochondria. Amob use, no gene assigned.
- ATP + CO2 + 7,8-Diaminononanoate => ADP + Dethiobiotin + 3 H+ + Phosphate in the mitochondria. Dethiobiotin synthase (EC 6.3.3.3), encoded by PHATRDRAFT_19762.
- S-Adenosyl-L-methionine + L-Cysteine + Dethiobiotin => L-Alanine + Biotin + 5'-Deoxyadenosine + H+ + L-Methionine in the mitochondria. Biotin synthase, encoded by (PHATRDRAFT_21296 and IscS [PHATRDRAFT_34119] and PHATRDRAFT_16693) or (PHATRDRAFT_21296 and IscS [PHATRDRAFT_34119] and PHATRDRAFT_7780).
- ATP + Biotin + H+ => Biotinyl 5 AMP + Diphosphate in the mitochondria. Biotin-[acetyl-CoA-carboxylase] ligase, mitochondrial (EC 6.3.4.10, 6.2.1.11, 6.3.4.15, 6.3.4.11, 6.3.4.9), encoded by PHATRDRAFT_46706.
- Apo-carboxylase + Biotinyl 5 AMP => AMP + Holo-[carboxylase] + H+ in the mitochondria. Holocarboxylase synthestase (biotin protein ligase), encoded by PHATRDRAFT_46706.
- Apo-carboxylase + ATP + Biotin <=> AMP + Holo-[carboxylase] + Diphosphate in the chloroplast. Biotin-acetyl-CoA carboxy ligase (EC 6.2.1.11, 6.3.4.10, 6.3.4.11), encoded by PHATRDRAFT_46706 or ACC1 [Phatr3_EG01955].
- 5'-Deoxyadenosine + H2O => 5'-deoxyribose + Adenine in the cytosol. 5'-deoxyadenosine nuclosidase, no gene assigned.

Genes: PHATRDRAFT_46706, PHATRDRAFT_36165, PHATRDRAFT_19762, PHATRDRAFT_21296, IscS, PHATRDRAFT_16693, PHATRDRAFT_7780, ACC1